Candidate Homo sapiens genes, from OCR of the figure and alias matching: FAS, CD36, KRAS, MYC, ACY1, A2ML1, GOT2

Caption: Metabolic reprogramming in cancer. In contrast with normal cells, cancer cells are able to fulfill their metabolic needs with minimal dependence on extrinsic stimuli by growth factors, through deregulation of pathways related to energy production and biosynthesis. Glycolysis and glutaminolysis are by far the most investigated pathways. The most common signaling molecules involved in metabolic pathways are PI3K, AKT, mTORC1, AMPK, as well as the oncogenic proteins KRAS and MYC, and the tumor suppressor p53 (depicted in blue font). A. Glycolysis. The “Warburg effect” or aerobic glycolysis is characterized by high glycolytic rates observed in cancer cells even in the presence of oxygen, with a consequent high amount of lactate production. KRAS induces glucose (Glc) uptake by cancer cells through upregulation of the GLUT1 transporter. The glycolysis pathway is promoted by KRAS, MYC, AKT, loss of the tumor suppressor TP53 and HIF-1. Additionally, glycolytic intermediates are diverted towards biosynthetic processes, mainly DNA and RNA synthesis by the Pentose Phosphate Pathway (PPP). Glycolysis allows the production of pyruvate and ATP. Pyruvate can be converted into lactate and shuttled outside the cell; PDAC cells have enhanced activity of MCT1/4. Pyruvate can also enter the mitochondria through the MPC for further feeding the TCA cycle. B. Lipid synthesis. Cancer cells activate lipid synthesis (also named fatty acid synthesis or lipogenesis) to meet their demands. This pathway requires the production of cytosolic Acetyl-CoA, which is mainly derived from mitochondrial citrate into the TCA cycle. C. Fatty Acid Oxidation (FAO). FAO comprises a cyclical series of reactions that result in the shortening of fatty acids (FAs) molecules (beta-oxidation) to produce Acetyl-CoA and NADH/FADH2. CPT1, the rate-limiting enzyme of FAO, conjugates fatty acids with carnitine to translocate them into the mitochondria, where the acylcarnitines undergo B-oxidation. D. Glutaminolysis. In PDAC, KRAS and MYC also rewires glutamine (Gln) metabolism. Gln is transported into mitochondria by GLS1, then converted into glutamate and finally aspartate (Asp), which is shuttled to the cytosol to generate NADH for redox balance. PDAC relies on the transaminase enzymes GOT1 and GOT2 for this glutamine-metabolic rewiring. E. OXPHOS. Mitochondria are functional in cancer, and several cancer subtypes or populations exhibit an oxidative phenotype. Mitochondrial respiration, through OXPHOS, produces most of the cellular ATP. For this, the TCA cycle oxidizes substrates from glycolysis, FAO and glutaminolysis to produce high-energy electron donors (NADH and FADH2). These electrons power the ETC complexes in the mitochondrial inner membrane, creating a proton force used for high-efficiency ATP generation. Upon detection of decreased energy charge, AMPK increases energy generation by enhancing OXPHOS. Metabolites and enzymes overexpressed in PDAC are depicted in red font. Dashed arrows represent serial reactions. α-KG, α-ketoglutarate; Akt, protein kinase B; AMPK, adenosine monophosphate-activated protein kinase; 3PG, 3-phosphoglycerate; ASCT2, alanine/serine/cysteine transporter 2; ATP, adenosine 5′-triphosphate; CPT1, carnitine palmitoyltransferase 1; ETC, electron transport chain; FADH2, flavin adenine dinucleotide; G6P, glucose-6-phospate; GLS1, glutaminase 1; GLUD1, glutamate dehydrogenase 1; GLUT1, glucose transporter 1; GOT1 and 2, glutamate oxaloacetic transaminase 1 and 2; HIF-1, hypoxia-inducible factor 1; IMM, inner mitochondrial membrane; IMS, intermembrane space; MCT1/4, monocarboxylate transporter 1 and 4; MPC, mitochondrial pyruvate carrier; mTORC1, mammalian target of rapamycin complex 1; NADH, nicotinamide adenine dinucleotide; OAA, oxaloacetate; OMS, outer mitochondrial membrane; OXPHOS, oxidative phosphorylation; PI3K, phosphatidylinositol 3-kinase; PPP, pentose phosphate pathway; TCA, tricarboxylic acid.
Paper: Mitochondrial Metabolism in PDAC: From Better Knowledge to New Targeting Strategies. Gabriela Reyes-Castellanos, et al. Biomedicines. 2020 Aug;8(8):270. PMC7460249, F1
Pathway figure: Metabolic reprogramming in cancer
